MNXR168662: reaction in the MetaNetX namespace

Reaction: (9Z)-octadecenoate + N-eicosanoyl-sn-glycero-3-phosphoethanolamine + H(+) = N-eicosanoyl-1-(9Z-octadecenoyl)-sn-glycero-3-phosphoethanolamine + H2O
Mass and charge balanced.
Compounds:
- (9Z)-octadecenoate (MNXM1364393; chebi:30823), C18H33O2, charge -1, SMILES CCCCCCCC/C=C\CCCCCCCC(=O)[O-]
- N-eicosanoyl-sn-glycero-3-phosphoethanolamine (MNXM146185; chebi:85228), C25H51NO7P, charge -1, SMILES CCCCCCCCCCCCCCCCCCCC(=O)NCCOP(=O)([O-])OC[C@H](O)CO
- H(+) (MNXM1; mnx:PROTON), H, charge 1, SMILES [H+]
- N-eicosanoyl-1-(9Z-octadecenoyl)-sn-glycero-3-phosphoethanolamine (MNXM146775; chebi:85221), C43H83NO8P, charge -1, SMILES CCCCCCCC/C=C\CCCCCCCC(=O)OC[C@@H](O)COP(=O)([O-])OCCNC(=O)CCCCCCCCCCCCCCCCCCC
- H2O (WATER; mnx:WATER), H2O, charge 0, SMILES [H]O[H]

The same reaction in each source database:
- Rhea 45392: N-eicosanoyl-1-(9Z-octadecenoyl)-sn-glycero-3-phosphoethanolamine + H2O = N-eicosanoyl-sn-glycero-3-phosphoethanolamine + (9Z)-octadecenoate + H(+)
